# phosphatidylcholine 12-monooxygenase
KEGG ortholog K21704
Symbol: FAH12
EC: 1.14.18.4

Functional classification:
KEGG Orthology (KO) > Not Included in Pathway or Brite > Unclassified: metabolism > Enzymes with EC numbers
Enzymes > 1. Oxidoreductases > 1.14  Acting on paired donors, with incorporation or reduction of molecular oxygen > 1.14.18  With another compound as one donor, and incorporation of one atom of oxygen into the other donor > 1.14.18.4  phosphatidylcholine 12-monooxygenase

Cross-references:
GO: 0050183

References:
Broun P and Somerville C. Accumulation of ricinoleic, lesquerolic, and densipolic acids in seeds of transgenic Arabidopsis plants that express a fatty acyl hydroxylase cDNA from castor bean. Plant Physiol 113:933-42 (1997) PMID:9085577
